Benexate
KEGG drug group DG01877

## Class
- Gastrointestinal agent
- DG01975  Agents for peptic ulcer
- DG02008  Gastric mucosal protectant

## Members
- D07506  Benexate (INN)
- D02452  Benexate hydrochloride betadex (JAN)  <JP>
